BCL2L10 (BCL2-like 10 (apoptosis facilitator))
Signalling relations curated in SPIKE. Organism: Homo sapiens.

- Member of: BCL2-fam (family)